MNXR191701: reaction in the MetaNetX namespace

Reaction: UDP-N-acetyl-alpha-D-galactosamine (MNXM1100890) + a ganglioside GT3 (d18:1(4E)) (MNXM730984) = UDP (MNXM1102128) + a ganglioside GT2 (d18:1(4E)) (MNXM1107937)
Not balanced or not checked.
Compounds:
- UDP-N-acetyl-alpha-D-galactosamine (MNXM1100890; chebi:67138), C17H25N3O17P2, charge -2, SMILES CC(=O)N[C@H]1[C@@H](OP(=O)([O-])OP(=O)([O-])OC[C@H]2O[C@@H](N3C=CC(=O)NC3=O)[C@H](O)[C@@H]2O)O[C@H](CO)[C@H](O)[C@@H]1O
- a ganglioside GT3 (d18:1(4E)) (MNXM730984; chebi:78438), C64H104N4O37*, charge -3, SMILES [*]C(=O)N[C@@H](CO[C@@H]1O[C@H](CO)[C@@H](O[C@@H]2O[C@H](CO)[C@H](O)[C@H](O[C@]3(C(=O)[O-])C[C@H](O)[C@@H](NC(C)=O)[C@H]([C@H](O)[C@@H](CO)O[C@]4(C(=O)[O-])C[C@H](O)[C@@H](NC(C)=O)[C@H]([C@H](O)[C@@H](CO)O[C@]5(C(=O)[O-])C[C@H](O)[C@@H](NC(C)=O)[C@H]([C@H](O)[C@H](O)CO)O5)O4)O3)[C@H]2O)[C@H](O)[C@H]1O)[C@H](O)/C=C/CCCCCCCCCCCCC
- UDP (MNXM1102128; chebi:58223), C9H11N2O12P2, charge -3, SMILES O=C1C=CN([C@@H]2O[C@H](COP(=O)([O-])OP(=O)([O-])[O-])[C@@H](O)[C@H]2O)C(=O)N1
- a ganglioside GT2 (d18:1(4E)) (MNXM1107937; chebi:87788), C72H117N5O42*, charge -3, SMILES [*]C(=O)N[C@@H](CO[C@@H]1O[C@H](CO)[C@@H](O[C@@H]2O[C@H](CO)[C@H](O[C@@H]3O[C@H](CO)[C@H](O)[C@H](O)[C@H]3NC(C)=O)[C@H](O[C@]3(C(=O)[O-])C[C@H](O)[C@@H](NC(C)=O)[C@H]([C@H](O)[C@@H](CO)O[C@]4(C(=O)[O-])C[C@H](O)[C@@H](NC(C)=O)[C@H]([C@H](O)[C@@H](CO)O[C@]5(C(=O)[O-])C[C@H](O)[C@@H](NC(C)=O)[C@H]([C@H](O)[C@H](O)CO)O5)O4)O3)[C@H]2O)[C@H](O)[C@H]1O)[C@H](O)/C=C/CCCCCCCCCCCCC

The same reaction in each source database:
- Rhea 47580: a ganglioside GT3 (d18:1(4E)) + UDP-N-acetyl-alpha-D-galactosamine = a ganglioside GT2 (d18:1(4E)) + UDP + H(+)
